Left side:
- 5alpha-pregnane-3,20-dione [5α-pregnane-3,20-dione]: CHEBI:28952; formula C21H32O2, charge 0; SMILES CC(=O)[C@H]1CC[C@H]2[C@@H]3CC[C@H]4CC(=O)CC[C@]4(C)[C@H]3CC[C@]12C
- NADPH [NADPH(4−)]: CHEBI:57783; formula C21H26N7O17P3, charge -4; SMILES NC(=O)C1=CN([C@@H]2O[C@H](COP(=O)([O-])OP(=O)([O-])OC[C@H]3O[C@@H](n4cnc5c(N)ncnc54)[C@H](OP(=O)([O-])[O-])[C@@H]3O)[C@@H](O)[C@H]2O)C=CC1
- H(+) [hydron]: CHEBI:15378; formula H, charge 1; SMILES [H+]
Right side:
- 3alpha-hydroxy-5alpha-pregnan-20-one [brexanolone]: CHEBI:50169; formula C21H34O2, charge 0; SMILES CC(=O)[C@H]1CC[C@H]2[C@@H]3CC[C@H]4C[C@H](O)CC[C@]4(C)[C@H]3CC[C@]12C
- NADP(+) [NADP(3−)]: CHEBI:58349; formula C21H25N7O17P3, charge -3; SMILES NC(=O)c1ccc[n+]([C@@H]2O[C@H](COP(=O)([O-])OP(=O)([O-])OC[C@H]3O[C@@H](n4cnc5c(N)ncnc54)[C@H](OP(=O)([O-])[O-])[C@@H]3O)[C@@H](O)[C@H]2O)c1
Reaction SMILES (left to right): [H][C@@]12CC[C@]3([H])[C@]([H])(CC[C@]4(C)[C@@H](C(C)=O)CC[C@@]34[H])[C@@]1(C)CCC(=O)C2.NC(=O)C1=CN([C@@H]2O[C@H](COP(=O)([O-])OP(=O)([O-])OC[C@H]3O[C@@H](N4C=NC5=C4N=CN=C5N)[C@H](OP(=O)([O-])[O-])[C@@H]3O)[C@@H](O)[C@H]2O)C=CC1.[H+]>>[H][C@@]12CC[C@]3([H])[C@]([H])(CC[C@@]4(C)[C@@]3([H])CC[C@]4([H])C(C)=O)[C@@]1(C)CC[C@@H](O)C2.NC(=O)C1=CC=C[N+]([C@@H]2O[C@H](COP(=O)([O-])OP(=O)([O-])OC[C@H]3O[C@@H](N4C=NC5=C4N=CN=C5N)[C@H](OP(=O)([O-])[O-])[C@@H]3O)[C@@H](O)[C@H]2O)=C1
Status: approved, chemically balanced.

Enzymes curated in Swiss-Prot (9 proteins, 5 organisms):
- Homo sapiens (Human): AKR1C4, Aldo-keto reductase family 1 member C4 (P17516; physiological direction left-to-right; experimental; PMID:12604236, PMID:21802064); AKR1C2, Aldo-keto reductase family 1 member C2 (P52895; physiological direction left-to-right; experimental; PMID:11995921, PMID:12416991, PMID:12604236, PMID:21802064); AKR1C1, Aldo-keto reductase family 1 member C1 (Q04828; physiological direction left-to-right; experimental; PMID:12604236)
- Bos taurus (Bovine): AKR1C4, Aldo-keto reductase family 1 member C4 (P52898; physiological direction left-to-right; by similarity)
- Macaca fascicularis (Crab-eating macaque) (Cynomolgus monkey): AKR1C4, Aldo-keto reductase family 1 member C4 (Q95JH5; physiological direction left-to-right; by similarity); AKR1C1, Aldo-keto reductase family 1 member C1 (Q95JH7; physiological direction left-to-right; by similarity)
- Macaca fuscata fuscata (Japanese macaque): AKR1C4, Aldo-keto reductase family 1 member C4 (Q95JH4; physiological direction left-to-right; by similarity); AKR1C1, Aldo-keto reductase family 1 member C1 (Q95JH6; physiological direction left-to-right; by similarity)
- Pongo abelii (Sumatran orangutan) (Pongo pygmaeus abelii): AKR1C1, Aldo-keto reductase family 1 member C1 (Q5REQ0; physiological direction left-to-right; by similarity)

Literature: PMID:21802064, PMID:11995921, PMID:12604236

These participants make up RHEA:84155: 5alpha-pregnane-3,20-dione + NADPH + H(+) = 3alpha-hydroxy-5alpha-pregnan-20-one + NADP(+)
Gene Ontology function: GO:0140169 3-alpha-hydroxysteroid 3-dehydrogenase [NAD(P)+] activity
Cross-references: KEGG R08957
Specific form of: a 3alpha-hydroxysteroid + NADP(+) = a 3-oxosteroid + NADPH + H(+) (RHEA:34783)
